Pathway figure: Activation and differentiation of B cells and CD8+ Tctx cells
Paper: Understanding Sex Differences in Autoimmune Diseases: Immunologic Mechanisms. Yu Rin Kim, et al. Int J Mol Sci. 2025 Aug;26(15). PMC12346812, F4
Automatic matches of the figure's words to Homo sapiens gene names (unchecked): BCR, BTK, CD4, CD40, CD80, CD28

Caption: The activation and differentiation of B cells and CD8+ Tctx cells. (a) B cell activation in humoral immunity. B cells can be activated independently of Th cells by pathogens displaying repetitive epitopes, leading to B cell receptor (BCR) crosslinking and differentiation into short-lived plasma cells that secrete IgM antibodies. Alternatively, BCR-mediated antigen uptake followed by MHC-II presentation to Th cells induces signaling cascades that promote the generation of long-lived plasma cells and memory B cells. This results in high affinity IgG production and robust humoral immunity. (b) CD8+ Tctx cell activation in cell-mediated immunity. CD8+ Tctx cells recognize infected or transformed cells through T cell receptor (TCR)-MHC-I-peptide interactions (step 1), along with co-stimulatory signals via CD28 and CD80/CD86 (step 2). This triggers activation of signaling pathways (step 3) and differentiation into effector and memory Tctx cells (step 4). Effector cells secrete cytokines and cytotoxic molecules such as perforin and granzymes, enabling the elimination of target cells (step 5). Memory T cells help provide long-term protection by quickly responding to a previously encountered antigen (step 6). These responses are modulated by Treg and iNKT cells. All one-way arrows indicate activation and forward progression along the pathway, bidirectional arrows represent interactions between components, and truncated lines indicate inhibition
